# Ku antigen-YY1-alphaMyHC promoter complex

Organism: Homo sapiens

## Subunits
X-ray repair cross-complementing protein 5 (XRCC5, UniProt P13010), EC 3.6.4.-. Single-stranded DNA-dependent ATP-dependent helicase. Has a role in chromosome translocation. The DNA helicase II complex binds preferentially to fork-like ends of double-stranded DNA in a cell cycle-dependent manner. It works in the 3'-5' direction. Binding to DNA may be mediated by XRCC6. Involved in DNA non-homologous end joining (NHEJ) required for double-strand break repair and V(D)J recombination. The XRCC5/6 dimer acts as regulatory subunit of the DNA-dependent protein kinase complex DNA-PK by increasing the affinity of the catalytic subunit PRKDC to DNA by 100-fold. The XRCC5/6 dimer is probably involved in stabilizing broken DNA ends and bringing them together. The assembly of the DNA-PK complex to DNA ends is required for the NHEJ ligation step. In association with NAA15, the XRCC5/6 dimer binds to the osteocalcin promoter and activates osteocalcin expression. The XRCC5/6 dimer probably also acts as a 5'-deoxyribose-5-phosphate lyase (5'-dRP lyase), by catalyzing the beta-elimination of the 5' deoxyribose-5-phosphate at an abasic site near double-strand breaks. XRCC5 probably acts as the catalytic subunit of 5'-dRP activity, and allows to 'clean' the termini of abasic sites, a class of nucleotide damage commonly associated with strand breaks, before such broken ends can be joined. The XRCC5/6 dimer together with APEX1 acts as a negative regulator of transcription.
X-ray repair cross-complementing protein 6 (XRCC6, UniProt P12956), EC 3.6.4.-; 4.2.99.-. Single-stranded DNA-dependent ATP-dependent helicase. Has a role in chromosome translocation. The DNA helicase II complex binds preferentially to fork-like ends of double-stranded DNA in a cell cycle-dependent manner. It works in the 3'-5' direction. Binding to DNA may be mediated by XRCC6. Involved in DNA non-homologous end joining (NHEJ) required for double-strand break repair and V(D)J recombination. The XRCC5/6 dimer acts as regulatory subunit of the DNA-dependent protein kinase complex DNA-PK by increasing the affinity of the catalytic subunit PRKDC to DNA by 100-fold. The XRCC5/6 dimer is probably involved in stabilizing broken DNA ends and bringing them together. The assembly of the DNA-PK complex to DNA ends is required for the NHEJ ligation step. Required for osteocalcin gene expression. Probably also acts as a 5'-deoxyribose-5-phosphate lyase (5'-dRP lyase), by catalyzing the beta-elimination of the 5' deoxyribose-5-phosphate at an abasic site near double-strand breaks. 5'-dRP lyase activity allows to 'clean' the termini of abasic sites, a class of nucleotide damage commonly associated with strand breaks, before such broken ends can be joined. The XRCC5/6 dimer together with APEX1 acts as a negative regulator of transcription.
Transcriptional repressor protein YY1 (YY1, UniProt P25490). Multifunctional transcription factor that exhibits positive and negative control on a large number of cellular and viral genes by binding to sites overlapping the transcription start site. Binds to the consensus sequence 5'-CCGCCATNTT-3'; some genes have been shown to contain a longer binding motif allowing enhanced binding; the initial CG dinucleotide can be methylated greatly reducing the binding affinity. The effect on transcription regulation is depending upon the context in which it binds and diverse mechanisms of action include direct activation or repression, indirect activation or repression via cofactor recruitment, or activation or repression by disruption of binding sites or conformational DNA changes. Its activity is regulated by transcription factors and cytoplasmic proteins that have been shown to abrogate or completely inhibit YY1-mediated activation or repression. For example, it acts as a repressor in absence of adenovirus E1A protein but as an activator in its presence. Acts synergistically with the SMAD1 and SMAD4 in bone morphogenetic protein (BMP)-mediated cardiac-specific gene expression (PubMed:15329343). Binds to SMAD binding elements (SBEs) (5'-GTCT/AGAC-3') within BMP response element (BMPRE) of cardiac activating regions. May play an important role in development and differentiation. Proposed to recruit the PRC2/EED-EZH2 complex to target genes that are transcriptional repressed. Involved in DNA repair. In vitro, binds to DNA recombination intermediate structures (Holliday junctions).